Fermentations: Lactate (SEED subsystem)

A scenario is the conversion of a defined substrate into a defined product. Each reaction list is pooled over the scenarios named above it and their alternative paths, so a single conversion may use only some of its reactions.

Scenarios: Fructose6P to Acetate and Erythrose4P; Fructose6P to Ethanol and Erythrose4P; Pyruvate to Lactate (2 paths); Xylulose5P to Acetate and Glyceraldehyde3P; Xylulose5P to Ethanol and Glyceraldehyde3P
  ATP + Acetate <=> ADP + Acetylphosphate (EC 2.7.2.1, 2.7.2.15)
  Phosphate + Acetyl-CoA <=> CoA + Acetylphosphate (EC 2.3.1.8)
  NAD + L-Lactate <=> NADH + Pyruvate + H+ (EC 1.1.1.27)
  NAD + D-Lactate <=> NADH + Pyruvate + H+ (EC 1.1.1.28)
  NAD + Ethanol <=> NADH + H+ + Acetaldehyde (EC 1.1.1.1, 1.1.1.71)
  NAD + CoA + Acetaldehyde <=> NADH + Acetyl-CoA + H+ (EC 1.2.1.10)
  Phosphate + D-fructose-6-phosphate => H2O + Acetylphosphate + D-Erythrose4-phosphate (EC 4.1.2.22)
  L-Lactate <=> D-Lactate (EC 5.1.2.1)
  Phosphate + D-Xylulose5-phosphate => H2O + Glyceraldehyde3-phosphate + Acetylphosphate (EC 4.1.2.22, 4.1.2.9)